Blvra, Mrgpra1 mouse PMID:30657454
GO-CAM causal activity model. Organism: Mus musculus.
Gene products: Blvra, Mrgpra1

Steps, upstream to downstream:
1. activity of Blvra [mutant phenotype: PMID 30657454]
   is causally upstream of or within sensory perception of itch [mutant phenotype: PMID 30657454]

2. activity of Mrgpra1 [mutant phenotype: PMID 30657454]
   is causally upstream of or within sensory perception of itch [mutant phenotype: PMID 30657454]

3. activity of Mrgpra1 [direct assay: PMID 30657454]
   occurs in: membrane [PMID 30657454]

4. activity of Mrgpra1 [direct assay: PMID 30657454]
   occurs in: sensory neuron [PMID 30657454]

5. activity of Blvra [mutant phenotype: PMID 30657454]
   is causally upstream of or within response to cyclosporin A [mutant phenotype: PMID 30657454]

6. activity of Mrgpra1 [mutant phenotype: PMID 30657454]
   is causally upstream of or within response to cyclosporin A [mutant phenotype: PMID 30657454]

7. activity of Mrgpra1 [mutant phenotype: PMID 30657454]
   is causally upstream of or within step 8 (response to peptide) [mutant phenotype: PMID 30657454]

8. response to peptide
   tripeptide QWF

9. pigment binding, enabled by Mrgpra1 [direct assay: PMID 30657454]
   bilirubin

10. GTP binding, enabled by Mrgpra1 [direct assay: PMID 30657454]